Reaction: 3-alpha-iso-pravastatin (MNXM1091850) = pravastatin sodium (MNXM160467)
Not balanced or not checked.

The same reaction in each source database:
- BiGG: 3-alpha-iso-pravastatin = Pravastatin

Names: Isomerization of pravastatin to 3-alpha-iso-pravastatin in hepatocytes

Source identifiers: BiGG 3ISPVShc
MetaNetX MNXR153960
